Pathway: spermidine biosynthesis
Organism: Salmonella paratyphi A (strain AKU_12601)

Class: Amine and polyamine biosynthesis

Sub-pathway: spermidine from putrescine
Step 1 of 1: Polyamine aminopropyltransferase, gene speE (SSPA0165), UniProt B5BL97, EC 2.5.1.16
  S-adenosyl 3-(methylsulfanyl)propylamine + putrescine = S-methyl-5'-thioadenosine + spermidine + H(+) [RHEA:12721]
  Location: Cytoplasm
  Evidence for the pathway: by sequence model
